Organism: Arabidopsis thaliana (Mouse-ear cress)

Sub-pathway: AMP from IMP
Step 1 of 2: Adenylosuccinate synthetase, chloroplastic, gene PURA (At3g57610), UniProt Q96529, EC 6.3.4.4
  IMP + L-aspartate + GTP = N(6)-(1,2-dicarboxyethyl)-AMP + GDP + phosphate + 2 H(+) [RHEA:15753]
  Cofactors: Mg(2+)
  Location: Plastid, chloroplast
  Function: Plays an important role in the de novo pathway and in the salvage pathway of purine nucleotide biosynthesis. Catalyzes the first committed step in the biosynthesis of AMP from IMP.
  Evidence for the pathway: by sequence model

Pathway: AMP biosynthesis via de novo pathway (purine metabolism) in Arabidopsis thaliana (Mouse-ear cress).
